geranyl-diphosphate:umbelliferone 8-geranyltransferase
KEGG reaction R11602

Equation
Geranyl diphosphate + Umbelliferone <=> Diphosphate + 8-Geranylumbelliferone

Compounds
* Diphosphate (C00013, H4P2O7)
* Geranyl diphosphate (C00341, C10H20O7P2)
* Umbelliferone (C09315, C9H6O3)
* 8-Geranylumbelliferone (C21495, C19H22O3)

Substrate-product pairs
* Umbelliferone / 8-Geranylumbelliferone (RC01869)

Enzymes
* coumarin 8-geranyltransferase (EC 2.5.1.138)

Orthologs
* coumarin 8-geranyltransferase (ClPT1, K21587)

Cross-references
* RHEA: 51863
